Reaction: NADH + H+ + O2 + CMP-N-acetylneuraminate <-> NAD+ + H2O + CMP-N-glycoloylneuraminate (SABIO-RK)

Mus musculus: CMP-N-acetylneuraminate monooxygenase (EC 1.14.18.2), Cmah (Q61419). Source: Detection of CMP-N-acetylneuraminic acid hydroxylase activity in fractionated mouse liver (PMID 2556992).
  - H+ + O2 + NADH + CMP-N-acetylneuraminate => H2O + NAD+ + CMP-N-glycoloylneuraminate; tissue liver; activated by Fe2+; rate law Michaelis-Menten; pH 7.4, 37 °C; concentration(Fe2+) 0.0005 M, concentration(CMP-N-acetylneuraminate) 0 to 1e-05 M, concentration(NADH) 0.001 M, Km(CMP-N-acetylneuraminate) 1.36e-06 ± 1.37e-07 M, Vmax 2.633e-10 ± 1.05e-11 mol s^-1 g^-1